Can Natural Products Targeting EMT Serve as the Future Anticancer Therapeutics?
Can Natural Products Targeting EMT Serve as the Future Anticancer Therapeutics?. Sirajudheen Anwar, et al. Molecules. 2022 Nov;27(22):7668. PMC9698579, F3

Inhibition of the FAK/AKT signaling pathway and subsequently decrease EMT markers, CDH2 MMPs, etc., and increases epithelial marker, E-cadherin, which reduces cell invasion and migration by Renieramycin M and Carnosic Acid [,].

Automatic matches of the figure's words to Homo sapiens gene names (unchecked): TIMP2, TIMP3, CDH2, CDH1
